Benzoate degradation in Lactiplantibacillus plantarum
Subsystem of Ankrah2021 - Genome scale metabolic model of Drosophila gut microbe Lactobacillus plantarum (BioModels MODEL2002040006), a genome-scale metabolic model of Lactiplantibacillus plantarum. It holds 2 reactions and 2 genes.

1. 4 carboxymuconolactone decarboxylase (CMLDC), EC 4.1.1.44
   4-Carboxymuconolactone -> 5-Oxo-4,5-dihydrofuran-2-acetate + CO2 + H+  (cytoplasm)
   Genes: LpDm1_1810

2. 2HMCOXT, EC 5.3.2.6
   2-Hydroxymuconate -> 4-oxalocrotonate  (cytoplasm)
   Genes: LpDm1_2803

Genes: LpDm1_1810, LpDm1_2803